ethafluralin
Homo sapiens, Comparative Toxicogenomics Database, MeSH C027392

Ethafluralin results in increased activity of protein:
- NR1I2 (PMID 20143881)

Interactions in context:
- ethafluralin inhibits the reaction [[6-fluorotestosterone co-treated with Norgestrel] binds to and results in increased activity of AR protein] (PMID 33049310)
- ethafluralin binds to and results in increased activity of ESR1 protein (PMID 33049310)
- ethafluralin binds to and results in increased activity of NR1I2 protein (PMID 33049310)
- ethafluralin binds to and results in increased activity of PPARG protein (PMID 33049310)
